Pathway figure: RuXian-I on the proliferation of HMG cells apoptosis-induced signaling pathway
Paper: Mongolian Medicine RuXian-I Treatment of Estrogen-Induced Mammary Gland Hyperplasia in Rats Related to TCTP Regulating Apoptosis. Jun-Fei Zhang, et al. Evid Based Complement Alternat Med. 2019;2019:1907263. PMC6444233, F8
